Organism: Mus musculus

Receptors in cell-cell communication lists:
1. Fgfr1 (Fibroblast growth factor receptor 1): listed by Baccin 2020, Cain 2020, CellChatDB v2, CellTalkDB, ConnectomeDB2025, Ding 2016, LIANA mouse consensus, NicheNet v1, OmniPath ligrecextra, Skelly 2018, Yuzwa 2016; FGF signalling; secreted signaling; inferred from the human pair; stimulation; GrowthFactor; secreted ligand; curators' verdict: not expressed; PMID 4393358, 23403721, 8386828, 8663044, 25772309, 16597617
2. Fgfr3 (Fibroblast growth factor receptor 3): listed by Baccin 2020, Cain 2020, CellChatDB v2, CellTalkDB, ConnectomeDB2025, Ding 2016, LIANA mouse consensus, NicheNet v1, Skelly 2018, Yuzwa 2016; FGF signalling; secreted signaling; inferred from the human pair; GrowthFactor; secreted ligand; curators' verdict: not expressed; PMID 4393358, 16597617, 23403721, 8663044
3. Fgfr2 (Fibroblast growth factor receptor 2): listed by Baccin 2020, Cain 2020, CellChatDB v2, CellTalkDB, ConnectomeDB2025, Ding 2016, LIANA mouse consensus, NicheNet v1, Skelly 2018; FGF signalling; secreted signaling; inferred from the human pair; GrowthFactor; secreted ligand; curators' verdict: not expressed; PMID 4393358, 16597617, 23403721, 38637504, 8386828, 8663044
4. Fgfr4 (Fibroblast growth factor receptor 4): listed by Baccin 2020, Cain 2020, CellChatDB v2, CellTalkDB, ConnectomeDB2025, LIANA mouse consensus, NicheNet v1, Skelly 2018, Yuzwa 2016; FGF signalling; secreted signaling; inferred from the human pair; GrowthFactor; secreted ligand; curators' verdict: not expressed; PMID 4393358, 16597617, 8663044
5. A0A0J9YUX1: listed by OmniPath ligrecextra; PMID 8663044, 25772309, 16597617, 9045692
6. A0A0R4IZY3: listed by OmniPath ligrecextra; PMID 8663044, 1385111, 25772309, 16597617
7. E9QK53: listed by OmniPath ligrecextra; stimulation; PMID 11876253, 25772309, 8386828, 38637504, 16597617
8. Pik3cb (Phosphatidylinositol 4,5-bisphosphate 3-kinase catalytic subunit beta isoform): listed by NicheNet v1; predicted

Ligand: Fgf5
Protein name: Fibroblast growth factor 5